Regulon: PA0601 regulon
Species: Pseudomonas aeruginosa PAO1
Database: Abasy Atlas
Regulator gene: two-component response regulator

Activated targets (4):
- PA0603, ABC transporter ATP-binding protein: strong evidence
- PA0605, ABC transporter permease: strong evidence
- PA0604, ABC transporter: strong evidence
- PA0606, ABC transporter permease: strong evidence
